MNXR121661: reaction in the MetaNetX namespace

Reaction: 7-hydroxy-2-oxindole-3-acetate + a D-glucoside = 7-hydroxy-2-oxindole-3-acetic acid beta-D-glucoside + a non glucosylated D-glucose acceptor
Not balanced or not checked.
Compounds:
- 7-hydroxy-2-oxindole-3-acetate (MNXM10419; metacycM:7-HYDROXY-2-OXINDOLE-3-ACETIC-ACID), C10H8NO4, charge -1, SMILES O=C([O-])CC1C(=O)NC2=C1C=CC=C2O
- a D-glucoside (MNXM731052; chebi:35436), C6H11O6*, charge 0, SMILES [*]OC1O[C@H](CO)[C@@H](O)[C@H](O)[C@H]1O
- 7-hydroxy-2-oxindole-3-acetic acid beta-D-glucoside (MNXM15032; chebi:136944), C16H19NO9, charge 0, SMILES O=C(O)CC1C(=O)NC2=C1C=CC=C2O[C@@H]1O[C@H](CO)[C@@H](O)[C@H](O)[C@H]1O
- a non glucosylated D-glucose acceptor (MNXM96067; metacycM:Non-Glucosylated-Glucose-Acceptors), H4O*, charge 0, SMILES [H]O[*]([H])([H])[H]
EC numbers: 2.4.1

The same reaction in each source database:
- MetaCyc RXN-3183: 7-hydroxy-2-oxindole-3-acetate + a glucosylated D-glucose acceptor => 7-hydroxy-2-oxindole-3-acetate glucoside + a non glucosylated D-glucose acceptor
